A compound

Properties:
- Formula: C10H12N2O
- Exact mass: 176.0950
- Mol weight: 176.21

Reactions:
- 5-Hydroxy-L-tryptophan <=> this compound + CO2 (R02701, EC 4.1.1.28)
- this compound + H2O + Oxygen <=> 5-Hydroxyindoleacetaldehyde + Ammonia + Hydrogen peroxide (R02908, EC 1.4.3.4)
- this compound + Oxygen <=> Formyl-5-hydroxykynurenamine (R02909, EC 1.13.11.52)
- S-Adenosyl-L-methionine + this compound <=> S-Adenosyl-L-homocysteine + N-Methylserotonin (R02910, EC 2.1.1.49)
- Acetyl-CoA + this compound <=> CoA + N-Acetylserotonin (R02911, EC 2.3.1.87)
- this compound + 5-Methyltetrahydrofolate <=> 5-Methoxytryptamine + Tetrahydrofolate (R02912, EC 2.1.1.-)
- Tryptamine + [Reduced NADPH---hemoprotein reductase] + Oxygen <=> this compound + [Oxidized NADPH---hemoprotein reductase] + H2O (R12659, EC 1.14.14.186, 1.14.-.-)

Pathways:
- Tryptophan metabolism (map00380)
- Biosynthesis of alkaloids derived from shikimate pathway (map01063)
- Metabolic pathways (map01100)
- Biosynthesis of secondary metabolites (map01110)
- cAMP signaling pathway (map04024)
- Neuroactive ligand-receptor interaction (map04080)
- Neuroactive ligand signaling (map04082)
- Axon regeneration (map04361)
- Gap junction (map04540)
- Synaptic vesicle cycle (map04721)
- Serotonergic synapse (map04726)
- Taste transduction (map04742)
- Inflammatory mediator regulation of TRP channels (map04750)
- Bile secretion (map04976)
- Chemical carcinogenesis - receptor activation (map05207)
- Serotonin receptor agonists/antagonists (map07211)

Modules:
- Melatonin biosynthesis, animals, tryptophan => this compound => melatonin (M00037)
- Melatonin biosynthesis, plants, tryptophan => this compound => melatonin (M00936)

Networks:
- Dopamine and serotonin metabolism (nt06028)
- Neuroactive ligand signaling (nt06544)

Classification:
- Compounds with biological roles > Peptides > Amines > Biogenic amines
- Compounds with biological roles > Hormones and transmitters > Neurotransmitters > Biogenic amines
- Phytochemical compounds > Alkaloids > Alkaloids derived from tryptophan and anthranilic acid > Indole alkaloids

This compound is Serotonin.
KEGG compound C00780
Also called: 3-(2-Aminoethyl)-1H-indol-5-ol; 5-Hydroxytryptamine; Enteramine

Cross-references:
- CAS: 50-67-9
- PubChem: 4041
- ChEBI: 28790
- KNApSAcK: C00001429
- PDB-CCD: SRO[PDBj]
- J-GLOBAL: J4.107F
